MNXR183334: UDP-alpha-D-glucose:anthocyanidin-3-O-glucoside 2''-O-glucosyltransferase

Reaction: UDP + H(+) + an anthocyanidin 3-O-sophoroside = UDP-alpha-D-glucose + Anthocyanidin 3-O-beta-D-glucoside
Mass and charge balanced.
Compounds:
- UDP (MNXM1102128; chebi:58223), C9H11N2O12P2, charge -3, SMILES O=C1C=CN([C@@H]2O[C@H](COP(=O)([O-])OP(=O)([O-])[O-])[C@@H](O)[C@H]2O)C(=O)N1
- H(+) (MNXM1; mnx:PROTON), H, charge 1, SMILES [H+]
- an anthocyanidin 3-O-sophoroside (MNXM741726; chebi:77946), C27H28O15*2, charge 0, SMILES [*]C1=CC(C2=[O+]C3=C(C=C2O[C@@H]2O[C@H](CO)[C@@H](O)[C@H](O)[C@H]2O[C@@H]2O[C@H](CO)[C@@H](O)[C@H](O)[C@H]2O)C([O-])=CC(O)=C3)=CC([*])=C1O
- UDP-alpha-D-glucose (MNXM1364019; chebi:58885), C15H22N2O17P2, charge -2, SMILES O=C1C=CN([C@@H]2O[C@H](COP(=O)([O-])OP(=O)([O-])O[C@H]3O[C@H](CO)[C@@H](O)[C@H](O)[C@H]3O)[C@@H](O)[C@H]2O)C(=O)N1
- Anthocyanidin 3-O-beta-D-glucoside (MNXM738239; seedM:cpd19166), C21H18O10*2, charge 0, SMILES [*]C1=CC(C2=C(O[C@@H]3O[C@H](CO)[C@@H](O)[C@H](O)[C@H]3O)C=C3C(=O)C=C(O)C=C3O2)=CC([*])=C1O

The same reaction in each source database:
- ModelSEED rxn40112 (UDP-alpha-D-glucose:anthocyanidin-3-O-glucoside 2''-O-glucosyltransferase): UDP-glucose + Anthocyanidin 3-O-beta-D-glucoside = UDP + Anthocyanidin 3-O-sophoroside
